Pathway figure: Fatty acids biosynthetic pathway (map 61)
Paper: ESTs from Seeds to Assist the Selective Breeding of Jatropha curcas L. for Oil and Active Compounds. Kleber A Gomes, et al. Genomics Insights. 2010;3:29-56. PMC4510598, Figure 4
Text mining of the figure suggests these Homo sapiens genes: FASN, ACP1, HEXA

Caption: Fatty acids biosynthetic pathway (map 61). The pink boxes are for KEGG ECs that have homologies to J. curcas ESTs.
